Pathway: L-tryptophan biosynthesis
Organism: Vibrio cholerae serotype O1 (strain ATCC 39315 / El Tor Inaba N16961)

Class: Amino-acid biosynthesis

Sub-pathway: L-tryptophan from chorismate
Step 1 of 5: Anthranilate synthase component 1, gene trpE (VC_1174), UniProt Q9KST2, EC 4.1.3.27
  chorismate + L-glutamine = anthranilate + pyruvate + L-glutamate + H(+) [RHEA:21732]
  Cofactors: Mg(2+)
  Regulation: Feedback inhibited by tryptophan.
  Function: Part of a heterotetrameric complex that catalyzes the two-step biosynthesis of anthranilate, an intermediate in the biosynthesis of L-tryptophan. In the first step, the glutamine-binding beta subunit (TrpG) of anthranilate synthase (AS) provides the glutamine amidotransferase activity which generates ammonia as a substrate that, along with chorismate, is used in the second step, catalyzed by the large alpha subunit of AS (TrpE) to produce anthranilate. In the absence of TrpG, TrpE can synthesize anthranilate directly from chorismate and high concentrations of ammonia (By similarity).
Step 1 of 5: Anthranilate synthase component 2, gene trpG (VC_1173), UniProt Q9KST3, EC 4.1.3.27
  chorismate + L-glutamine = anthranilate + pyruvate + L-glutamate + H(+) [RHEA:21732]
  Function: Part of a heterotetrameric complex that catalyzes the two-step biosynthesis of anthranilate, an intermediate in the biosynthesis of L-tryptophan. In the first step, the glutamine-binding beta subunit (TrpG) of anthranilate synthase (AS) provides the glutamine amidotransferase activity which generates ammonia as a substrate that, along with chorismate, is used in the second step, catalyzed by the large alpha subunit of AS (TrpE) to produce anthranilate. In the absence of TrpG, TrpE can synthesize anthranilate directly from chorismate and high concentrations of ammonia (By similarity).
Step 2 of 5: Anthranilate phosphoribosyltransferase, gene trpD (VC_1172), UniProt Q9KST4, EC 2.4.2.18
  N-(5-phospho-beta-D-ribosyl)anthranilate + diphosphate = 5-phospho-alpha-D-ribose 1-diphosphate + anthranilate [RHEA:11768]
  Cofactors: Mg(2+)
  Function: Catalyzes the transfer of the phosphoribosyl group of 5-phosphorylribose-1-pyrophosphate (PRPP) to anthranilate to yield N-(5'-phosphoribosyl)-anthranilate (PRA).
  Evidence for the pathway: by sequence model
Step 3 of 5: Tryptophan biosynthesis protein TrpCF, gene trpCF (VC_1171), UniProt Q9KST5, EC 4.1.1.48, 5.3.1.24
  N-(5-phospho-beta-D-ribosyl)anthranilate = 1-(2-carboxyphenylamino)-1-deoxy-D-ribulose 5-phosphate [RHEA:21540]
  1-(2-carboxyphenylamino)-1-deoxy-D-ribulose 5-phosphate + H(+) = (1S,2R)-1-C-(indol-3-yl)glycerol 3-phosphate + CO2 + H2O [RHEA:23476]
  Function: Bifunctional enzyme that catalyzes two sequential steps of tryptophan biosynthetic pathway. The first reaction is catalyzed by the isomerase, coded by the TrpF domain; the second reaction is catalyzed by the synthase, coded by the TrpC domain (By similarity).
Step 4 of 5: Tryptophan biosynthesis protein TrpCF, gene trpCF (VC_1171), UniProt Q9KST5, EC 4.1.1.48, 5.3.1.24
  N-(5-phospho-beta-D-ribosyl)anthranilate = 1-(2-carboxyphenylamino)-1-deoxy-D-ribulose 5-phosphate [RHEA:21540]
  1-(2-carboxyphenylamino)-1-deoxy-D-ribulose 5-phosphate + H(+) = (1S,2R)-1-C-(indol-3-yl)glycerol 3-phosphate + CO2 + H2O [RHEA:23476]
  Function: Bifunctional enzyme that catalyzes two sequential steps of tryptophan biosynthetic pathway. The first reaction is catalyzed by the isomerase, coded by the TrpF domain; the second reaction is catalyzed by the synthase, coded by the TrpC domain (By similarity).
Step 5 of 5: Tryptophan synthase alpha chain, gene trpA (VC_1169), UniProt Q9KST7, EC 4.2.1.20
  (1S,2R)-1-C-(indol-3-yl)glycerol 3-phosphate + L-serine = D-glyceraldehyde 3-phosphate + L-tryptophan + H2O [RHEA:10532]
  Function: The alpha subunit is responsible for the aldol cleavage of indoleglycerol phosphate to indole and glyceraldehyde 3-phosphate.
  Evidence for the pathway: by sequence model
Step 5 of 5: Tryptophan synthase beta chain, gene trpB (VC_1170), UniProt Q9KST6, EC 4.2.1.20
  (1S,2R)-1-C-(indol-3-yl)glycerol 3-phosphate + L-serine = D-glyceraldehyde 3-phosphate + L-tryptophan + H2O [RHEA:10532]
  Cofactors: pyridoxal 5'-phosphate
  Function: The beta subunit is responsible for the synthesis of L-tryptophan from indole and L-serine.
  Evidence for the pathway: by sequence model
